caryophyllene oxide
Homo sapiens, Comparative Toxicogenomics Database, MeSH C515179

Caryophyllene oxide results in decreased activity of protein:
- CYP1A2 (PMID 29074051)

Effects on cell and tissue processes:
- [caryophyllene oxide results in increased susceptibility to Sorafenib] which results in increased cell death, in Liver, Cell Line, Tumor (PMID 30659321)
- [caryophyllene oxide results in increased susceptibility to Sorafenib] which results in increased cell death, in Lung, Cell Line, Tumor (PMID 30659321)
- [caryophyllene oxide results in increased susceptibility to Sorafenib] which results in decreased cell growth, in Liver, Cell Line, Tumor (PMID 30659321)
- caryophyllene oxide inhibits the reaction [Tobacco Smoke Pollution results in increased positive regulation of reactive oxygen species biosynthetic process], in Hep G2 Cells (PMID 29154797)
- caryophyllene oxide results in decreased xenobiotic detoxification by transmembrane export across the plasma membrane, in Liver, Cell Line, Tumor (PMID 30659321)
